Pathway: tetrahydrofolate interconversion
Organism: Xanthomonas oryzae pv. oryzae (strain PXO99A)

Class: One-carbon metabolism

Member: Bifunctional protein FolD, gene folD (PXO_00904), UniProt B2SLG3, EC 1.5.1.5, 3.5.4.9
  (6R)-5,10-methylene-5,6,7,8-tetrahydrofolate + NADP(+) = (6R)-5,10-methenyltetrahydrofolate + NADPH [RHEA:22812]
  (6R)-5,10-methenyltetrahydrofolate + H2O = (6R)-10-formyltetrahydrofolate + H(+) [RHEA:23700]
  Evidence for the pathway: by sequence model
Member: Serine hydroxymethyltransferase, gene glyA (PXO_04405), UniProt B2SNV6, EC 2.1.2.1
  (6R)-5,10-methylene-5,6,7,8-tetrahydrofolate + glycine + H2O = (6S)-5,6,7,8-tetrahydrofolate + L-serine [RHEA:15481]
  Cofactors: pyridoxal 5'-phosphate
  Location: Cytoplasm
  Evidence for the pathway: by sequence model
